MNXR148033: O3-acetyl-L-serine:pyrazole 1-(2-amino-2-carboxyethyl)transferase

Reaction: pyrazole (MNXM1106049) + O-acetyl-L-serine (MNXM418) = H(+) (MNXM1) + 3-(pyrazol-1-yl)-L-alanine (MNXM2327) + acetate (MNXM26)
Mass and charge balanced.
EC numbers: 2.5.1.51 (beta-pyrazolylalanine synthase)

The same reaction in each source database:
- KEGG R03134 (O3-acetyl-L-serine:pyrazole 1-(2-amino-2-carboxyethyl)transferase): O-Acetyl-L-serine + Pyrazole <=> 3-(Pyrazol-1-yl)-L-alanine + Acetate
- MetaCyc 2.5.1.51-RXN: O-acetyl-L-serine + pyrazole => H+ + 3-(pyrazol-1-yl)-L-alanine + acetate
- Rhea 13117: pyrazole + O-acetyl-L-serine = 3-(pyrazol-1-yl)-L-alanine + acetate + H(+)
- ModelSEED rxn02248 (O3-acetyl-L-serine:pyrazole 1-(2-amino-2-carboxyethyl)transferase; 3-O-acetyl-L-serine:pyrazole 1-(2-amino-2-carboxyethyl)transferase; BPA-synthase; O3-acetyl-L-serine acetate-lyase (adding pyrazole); R03134; beta-(1-pyrazolyl)alanine synthase; beta-pyrazolealanine synthase; beta-pyrazolylalanine synthase; beta-pyrazolylalanine synthase (acetylserine); pyrazolealanine synthase; pyrazolylalaninase): Pyrazole + O-Acetyl-L-serine = Acetate + H+ + beta-Pyrazol-1-ylalanine
